Organism: Thermus thermophilus (strain ATCC 27634 / DSM 579 / HB8)

Sub-pathway: S-adenosyl-L-methionine from L-methionine
Step 1 of 1: S-adenosylmethionine synthase, gene metK (TTHA1642), UniProt Q5SHT8, EC 2.5.1.6
  L-methionine + ATP + H2O = S-adenosyl-L-methionine + phosphate + diphosphate [RHEA:21080]
  Cofactors: Mg(2+), K(+)
  Location: Cytoplasm
  Evidence for the pathway: by sequence model

Pathway: S-adenosyl-L-methionine biosynthesis (amino-acid biosynthesis) in Thermus thermophilus (strain ATCC 27634 / DSM 579 / HB8).
